Organism: Homo sapiens
Category: Metabolite Pathway / Drug Action

## Description
Histapyrrodine is a first-generation ethylenediamine H1-antihistamine. H1-antihistamines interfere with the agonist action of histamine at the H1 receptor and are administered to attenuate inflammatory process in order to treat conditions such as allergic rhinitis, allergic conjunctivitis, and urticaria. Reducing the activity of the NF-κB immune response transcription factor through the phospholipase C and the phosphatidylinositol (PIP2) signalling pathways also decreases antigen presentation and the expression of pro-inflammatory cytokines, cell adhesion molecules, and chemotactic factors. Furthermore, lowering calcium ion concentration leads to increased mast cell stability which reduces further histamine release. First-generation antihistamines readily cross the blood-brain barrier and cause sedation and other adverse central nervous system (CNS) effects (e.g. nervousness and insomnia). Second-generation antihistamines are more selective for H1-receptors of the peripheral nervous system (PNS) and do not cross the blood-brain barrier. Consequently, these newer drugs elicit fewer adverse drug reactions.

## Reactions
1. Transport: Calcium [Endoplasmic Reticulum] => Calcium [Cytoplasm]; transporter: Inositol 1,4,5-trisphosphate receptor type 1 (ITPR1)
2. Histamine H1 receptor (Homo sapiens)_Gαq (Homo sapiens)_Guanosine diphosphate_Gβγ (Homo sapiens) (HRH1, GNAQ, GNB1, GNG2) => Histamine_Histamine H1 receptor (Homo sapiens) (HRH1) + Guanosine triphosphate_Gαq (Homo sapiens) (GNAQ) + Gβγ (GNB1, GNG2); in Cell Membrane
3. Water + phosphatidylinositol 4,5-bisphosphate => 1,2-diacyl-sn-glycerol + Inositol 1,4,5-trisphosphate; catalyst: 1-phosphatidylinositol 4,5-bisphosphate phosphodiesterase beta-1 (PLCB1); in Cell Membrane

## Regulation
[Guanosine triphosphate:Gαq] activates (+) Phospholipase C, beta 1
Histamine activates (+) [Histamine H1 receptor:Gαq:Guanosine diphosphate:Gβγ]
1,2-Diacyl-sn-glycerol activates (+) protein kinase C beta
Inositol 1,4,5-trisphosphate activates (+) Inositol 1,4,5-trisphosphate receptor type 1 (ITPR1)
protein kinase C beta activates (+) Nuclear factor NF-kappa-B p105 subunit (NFKB1)
Calcium activates (+) protein kinase C beta
Histapyrrodine inhibits (-) [Histamine:Histamine H1 receptor]

## Linked pathways
Mast Cells Release Histamine via Histamine

## Proteins
Gβ (GNB1, P62873); Protein kinase C beta type (PRKCB, P05771); Inositol 1,4,5-trisphosphate receptor type 1 (ITPR1, Q14643); Guanine nucleotide-binding protein G(q) subunit alpha (GNAQ, P50148); 1-phosphatidylinositol 4,5-bisphosphate phosphodiesterase beta-1 (PLCB1, Q9NQ66); Gγ (GNG2, P59768); Nuclear factor NF-kappa-B p105 subunit (NFKB1, P19838); Histamine H1 receptor (HRH1, P35367)

## Metabolites
1,2-diacyl-sn-glycerol; Calcium; Guanosine diphosphate; Guanosine triphosphate; Histamine; Histapyrrodine; Inositol 1,4,5-trisphosphate; Water; phosphatidylinositol 4,5-bisphosphate

## References
PMID 22035879, PMID 7913608, PMID 2174351, PMID 13421807, PMID 11118617, PMID 10760467, PMID 9628581, PMID 27108799, PMID 3095147, PMID 16710414, PMID 10833460, PMID 17974005

Pathway: Histapyrrodine H1-Antihistamine Action (SMP0058732, PW059657)